Compound: Somatostatin-28
KEGG compound C16021
Also called: Somatostatin-2

## Properties
  Sequence: Ser Ala Asn Ser Asn Pro Ala Met Ala Pro Arg Glu Arg Lys Ala Gly Cys Lys Asn Phe Phe Trp Lys Thr Phe Thr Ser Cys (Disulfide bridge: 17-28)
  Type: Peptide
  Organism: Homo sapiens

## Classification
  Compounds with biological roles > Hormones and transmitters > Peptide hormones > Somatostatin
  Bioactive peptides > Hypothalamic hormones > Growth hormone-releasing hormone / Somatostatin

## Cross-references
  PubChem: 47205332
  ChEBI: 80249
  NIKKAJI: J277.740A
